Organism: Pseudomonas aeruginosa PAO1
Location: Cytoplasmic Membrane

Protein: hypothetical protein of bacteriophage Pf1 (PA0721)